# GSE Complex
Organism: Saccharomyces cerevisiae S288C
Source: CYC2008 curated catalogue

Subunits:
GTR1
GTR2
LTV1
MEH1
SLM4

Method: Reconstituted Complex,Affinity Capture-MS,Co-purification
References: PMID 16732272